Organism: Mus musculus

Ligands in cell-cell communication lists:
Bst2 (Bone marrow stromal antigen 2): listed by OmniPath ligrecextra; PMID 20193018, 19564354

Receptor: F8VQ94